Role of CRPs in AIBD
Role of Regulatory Immune Cells and Molecules in Autoimmune Bullous Dermatoses. Tianyu Cao, et al. Front Immunol. 2019;10:1746. PMC6688483, F4

Role of CRPs in AIBD. Complement activation is one of the pivotal steps in BP development. mCD46 and CD55, two important CRPs, could inhibit autoantibody-mediated complement activation. Additionally, CD55 is down-regulated by TNF-α and IFN-γ though ERK1/2 signaling pathway in BP lesions.

Text mining of the figure suggests these Homo sapiens genes: DSG1, DSG3, C3, CD55
